O-GlycNacylation Remission Retards the Progression of Non-Alcoholic Fatty Liver Disease
O-GlycNacylation Remission Retards the Progression of Non-Alcoholic Fatty Liver Disease. Yicheng Zhou, et al. Cells. 2022 Nov;11(22):3637. PMC9688300, F2

O-GlcNAcylation attenuated insulin signaling. Normal insulin signaling (Left). Insulin binding to the insulin receptor (IR) leads to the recruitment of IRS-1 and activates PI3K, producing PIP3 and activating PDK1 and AKT. The PI3K/AKT pathway induces the expression of GLUT4 and its transport from intracellular vesicles to cell membranes to promote glucose uptake. In addition, the PI3K/AKT pathway activates GSK3β and GS to promote glycogen synthesis. Insulin signaling was inhibited by O-GlcNAcylation (Right). OGT inactivated key insulin signaling proteins, including IRS-1, PI3K, PDK1, AKT, and PTP1B, and attenuated insulin signaling and insulin resistance. PI3K, phosphatidylinositol-3-kinase; PDK1, phosphoinositide-dependent protein kinase 1; AKT, serine/threonine-protein kinase B; GSK3β, glycogen synthase kinase 3 beta; GS, glycogen synthase; PTP1B, protein tyrosine phosphatase 1B; OGT, O-GlcNAc transferase.

Text mining of the figure suggests these Homo sapiens genes: IRS1, GSK3B, PDK1
Text mining of the figure suggests these Mus musculus genes: Gsk3b, gs, Gs, Pdk1, Ogt
